A KEGG ortholog group

Reactions catalysed
  GTP <=> 3',5'-Cyclic GMP + Diphosphate (R00434)

Pathways
  Purine metabolism (map00230)
  Metabolic pathways (map01100)

Functional classification
  Enzymes > 4. Lyases > 4.6  Phosphorus-oxygen lyases > 4.6.1  Phosphorus-oxygen lyases (only sub-subclass identified to date) > 4.6.1.2  guanylate cyclase

The ortholog described above: guanylate cyclase 2G
KEGG ortholog K22600
Symbol: GUCY2G
EC: 4.6.1.2

Genes in model organisms
  Mus musculus (house mouse): Gucy2g
  Rattus norvegicus (rat): Gucy2g
  Danio rerio (zebrafish): gucy2g

Cross-references
  GO: 0004383

References
  Kuhn M et al. Identification of an orphan guanylate cyclase receptor selectively expressed in mouse testis. Biochem J 379:385-93 (2004) doi:10.1042/BJ20031624
